EC 3.1.3.100: thiamine phosphate phosphatase (BRENDA)
BRENDA pathways: vitamin B1 metabolism
KEGG pathways: Pyrimidine metabolism; Thiamine metabolism
MetaCyc pathways: thiamine diphosphate biosynthesis III (Staphylococcus); thiamine diphosphate biosynthesis IV (eukaryotes); thiamine diphosphate salvage IV (yeast)

Nosaka, K.; Nishimura, H.; Iwashima, A. Identity of soluble thiamin-binding protein with thiamin-repressible acid phosphatase in Saccharomyces cerevisiae (1988), Biochim. Biophys. Acta, 967, 49-55.
Organisms: Saccharomyces cerevisiae, Saccharomyces cerevisiae X2180-1A
Natural substrates and products: thiamine phosphate + H2O -> thiamine + phosphate [Saccharomyces cerevisiae, Saccharomyces cerevisiae X2180-1A]
Inhibitors (-): thiamine (the enzyme is repressed completely by excess thiamine (0.01 mM)) [Saccharomyces cerevisiae]
Localisation: soluble [Saccharomyces cerevisiae]
Post-translational modification: glycoprotein [Saccharomyces cerevisiae]
Subunits: x * 56000, SDS-PAGE [Saccharomyces cerevisiae]
Molecular weight: 56000 Da (x * 56000, SDS-PAGE) [Saccharomyces cerevisiae]
pH optimum: 3 [Saccharomyces cerevisiae]
Thermal stability: 55 °C (the enzyme is inactivated after 10 min at 55°C) [Saccharomyces cerevisiae]
Purification: DEAE-cellulose column chromatography [Saccharomyces cerevisiae]
Names used: thiamin-binding protein [Saccharomyces cerevisiae]; thiamine-repressible acid phosphatase [Saccharomyces cerevisiae]

Yang, J.; Schweingruber, M. The structural gene coding for thiamin-repressible acid phosphatase in Schizosaccharomyces pombe (1990), Curr. Genet., 18, 269-272.
Organisms: Schizosaccharomyces pombe
Protein: pho4 (Q01682)
Natural substrates and products: thiamine phosphate + H2O -> thiamine + phosphate
Cloning: expressed in Escherichia coli JA 221 cells
Names used: pho4; thiamin-repressible acid phosphatase

Schweingruber, A.; Dlugonski, J.; Edenharter, E.; Schweingruber, M. Thiamine in Schizosaccharomyces pombe: dephosphorylation, intracellular pool, biosynthesis and transport (1991), Curr. Genet., 19, 249-254.
Organisms: Schizosaccharomyces pombe
Protein: pho4 (Q01682)
Natural substrates and products: thiamine phosphate + H2O -> thiamine + phosphate
pH optimum: 4 (optimum around pH 4.0)
Names used: pho4; thiamine phosphate phosphatase; thiamine-repressible acid phosphatase

Sanemori, H.; Egi, Y.; Kawasaki, T. Pathway of thiamine pyrophosphate synthesis in Micrococcus denitrificans (1976), J. Bacteriol., 126, 1030-1036.
Organisms: Escherichia coli, Paracoccus denitrificans
Natural substrates and products: thiamine + phosphate -> thiamine phosphate + H2O [Paracoccus denitrificans, Escherichia coli]
Names used: hydroxyethylthiazole kinase [Paracoccus denitrificans, Escherichia coli]

Rapala-Kozik, M.; Golda, A.; Kujda, M. Enzymes that control the thiamine diphosphate pool in plant tissues. Properties of thiamine pyrophosphokinase and thiamine-(di)phosphate phosphatase purified from Zea mays seedlings (2009), Plant Physiol. Biochem., 47, 237-242.
Organisms: Zea mays
Natural substrates and products: thiamine diphosphate + H2O -> thiamine phosphate + phosphate (preferred substrate); thiamine phosphate + H2O -> thiamine + phosphate
KM: 0.036 mM for thiamine diphosphate (at pH 5.0, temperature not specified in the publication); 0.049 mM for thiamine phosphate (at pH 5.0, temperature not specified in the publication)
Expression: down-regulated (the enzyme activity is decreased when the seedlings are grown under the illumination)
Source tissue: seedling
Subunits: homodimer (2 * 24000, SDS-PAGE)
Molecular weight: 24000 Da (2 * 24000, SDS-PAGE)
pH optimum: 5
Names used: TDP/TMP phosphatase; thiamine-(di)phosphate phosphatase

Kolos, I.; Makarchikov, A. Identification of thiamine monophosphate hydrolyzing enzymes in chicken liver (2014), Ukr. Biochem. J., 86, 39-49.
Organisms: Gallus gallus
Natural substrates and products: thiamine phosphate + H2O -> thiamine + phosphate
Metals and ions: Mg2+ (membrane-bound enzyme activity is enhanced 1.7fold by 5 mM Mg2+, while the soluble enzyme form is independent from Mg2+)
Inhibitors (-): levamisole (membrane-bound enzyme is strongly inhibited by levamisole in uncompetitive manner while the soluble enzyme form is insensitive to levamisole)
KM: 0.6 mM for thiamine phosphate (membrane-bound enzyme form, at pH 9.0, temperature not specified in the publication); 0.7 mM for thiamine phosphate (soluble enzyme form, at pH 6.0, temperature not specified in the publication)
Localisation: membrane; soluble
Source tissue: liver
Subunits: x * 17800, soluble enzyme form, SDS-PAGE
Molecular weight: 17800 Da (x * 17800, soluble enzyme form, SDS-PAGE)
pH optimum: 6 (soluble enzyme form); 9 (membrane enzyme form)
Purification: Toyopearl HW-55 column chromatography and gel filtration
Names used: TMPase

Nahas, J.V.; Iosue, C.L.; Shaik, N.F.; Selhorst, K.; He, B.Z.; Wykoff, D.D. Dynamic changes in yeast phosphatase families allow for specialization in phosphate and thiamine starvation (2018), G3 (Bethesda), 8, 2333-2343 .
Organisms: [Candida] glabrata
Natural substrates and products: thiamine phosphate + H2O -> thiamine + phosphate
Expression: up-regulated (the enzyme is highly expressed during thiamine starvation)
Names used: PMU3; thiamine phosphatase

Kolas, I.; Makarchikov, A. Copurification of chicken liver soluble thiamine monophosphatase and low molecular weight acid phosphatase (2017), Ukr. Biochem. J., 89, 13-21 .
Organisms: Gallus gallus
Natural substrates and products: thiamine phosphate + H2O -> thiamine + phosphate
Substrates and products: 4-nitrophenyl phosphate + H2O -> 4-nitrophenol + phosphate (100% activity); FMN + H2O -> ? (73% activity compared to 4-nitrophenyl phosphate); L-phosphotyrosine + H2O -> phosphate + L-tyrosine (32% activity compared to 4-nitrophenyl phosphate); less than 1% activity with pyridoxal 5'-phosphate, beta-glycerophosphate, D-glucose 6-phosphate, D-fructose 1,6-diphosphate, inosine 5'-monophosphate, or adenosine 5'-monophosphate; thiamine phosphate + H2O -> thiamine + phosphate (18% activity compared to 4-nitrophenyl phosphate)
Metals and ions: Mg2+, Mn2+ or Ca2+ do not affect the enzyme activity
Localisation: cytosol; soluble
Source tissue: liver
Molecular weight: 17800 Da (gel filtration)
pH optimum: 5.5
Purification: ammonium sulfate precipitation, Ni-NTA column chromatography, and Servacel P-23 chromatography, and Sephadex G-50 gel filtration
Names used: thiamine monophosphatase; ThMPase